Type: small molecule
Organism: Homo sapiens

Curated causal relations that act on it:
- AACS (Acetoacetyl-CoA synthetase) up-regulates the quantity of [this small molecule] by chemical modification.
  Evidence (PMID 37356666; Homo sapiens): Acetoacetyl-CoA synthetase (AACS) is the key enzyme in the anabolic utilization of ketone bodies (KBs) for denovo lipid synthesis, a process that bypasses citrate and ATP citrate lyase. Acetoacetyl-CoA (AcAc-CoA) synthetase (AACS) (AcAc-CoA ligase, Enzyme Commission no.: 6.2.1.16) is a cytosolic lipogenic enzyme found in many tissues involved in lipid synthesis (1, 2, 3, 4, 5, 6, 7, 8, 9, 10, 11). It catalyzes the coupling of acetoacetate (AcAc), one of the ketone bodies (KBs), to CoA in the reaction shown below to produce cytosolic AcAc-CoA.

Regulated entity: diphosphate(3-)
Identifier: ChEBI:33019